Dinitrochlorobenzene
Bradysia odoriphaga, Comparative Toxicogenomics Database, MeSH D004137

Interactions in context:
- GSTD2 protein results in increased glutathionylation of Dinitrochlorobenzene (PMID 31411878)
- hexylglutathione inhibits the reaction [GSTD2 protein results in increased glutathionylation of Dinitrochlorobenzene] (PMID 31411878)
